Text mining of the figure suggests these Homo sapiens genes: ACE, LIPE, POLL

Caption: The inferred and enriched PPI network from 43 genes that sensitize yeast to Mn when deleted. Analysis performed using the String database. Network properties are as follows: The minimum required interaction score, to be included at the predicted network, was accepted with a threshold on the high confidence equal 0.7; Number of nodes: 143; Number of edges: 594; Expected number of edges: 287; Average (avg) node degree: 8.31; avg. local clustering coefficient: 0.652; PPI enrichment p-value: <1.0e-16. Nodes and edges represent proteins and PPIs, respectively. Red nodes (protein processing in endoplasmic reticulum); blue nodes (metabolic pathways); dark green nodes (N-Glycan biosynthesis); cyan nodes (cell cycle); yellow nodes (ubiquitin-mediated proteolysis); orange nodes (meiosis); maroon nodes (DNA replication); purple nodes (amino acid biosynthesis); magenta nodes (arginine and proline metabolism); lime green nodes (alanine, aspartate and glutamate metabolism). The protein with black points in the center represent the MAPK signaling pathway. Proteins that are not connected to at least one partner are not shown.
Paper: Manganese-induced cellular disturbance in the baker’s yeast, Saccharomyces cerevisiae with putative implications in neuronal dysfunction. Raúl Bonne Hernández, et al. Sci Rep. 2019;9:6563. PMC6484083, F2
Pathway figure: The inferred and enriched PPI network from 43 genes that sensitize yeast to Mn when deleted
